novapikromycin
Mus musculus, Comparative Toxicogenomics Database, MeSH C511677

Effects on cell and tissue processes:
- [aristolochic acid I affects lactone metabolic process] which results in increased abundance of novapikromycin, in Serum (PMID 39098565)
